# myxalamid-type nonribosomal peptide synthetase MxaA
KEGG ortholog K16416
Symbol: mxaA

Pathways:
Type I polyketide structures (map01052)
